Organism: Pseudomonas aeruginosa (strain UCBPP-PA14)

Sub-pathway: (S)-tetrahydrodipicolinate from L-aspartate
Step 4 of 4: 4-hydroxy-tetrahydrodipicolinate reductase, gene dapB (PA14_62940), UniProt Q02FR3, EC 1.17.1.8
  (S)-2,3,4,5-tetrahydrodipicolinate + NAD(+) + H2O = (2S,4S)-4-hydroxy-2,3,4,5-tetrahydrodipicolinate + NADH + H(+) [RHEA:35323]
  (S)-2,3,4,5-tetrahydrodipicolinate + NADP(+) + H2O = (2S,4S)-4-hydroxy-2,3,4,5-tetrahydrodipicolinate + NADPH + H(+) [RHEA:35331]
  Location: Cytoplasm
  Function: Catalyzes the conversion of 4-hydroxy-tetrahydrodipicolinate (HTPA) to tetrahydrodipicolinate.
  Evidence for the pathway: by sequence model

Sub-pathway: LL-2,6-diaminopimelate from (S)-tetrahydrodipicolinate (succinylase route)
Step 3 of 3: Succinyl-diaminopimelate desuccinylase, gene dapE (PA14_49380), UniProt Q02IY2, EC 3.5.1.18
  N-succinyl-(2S,6S)-2,6-diaminopimelate + H2O = (2S,6S)-2,6-diaminopimelate + succinate [RHEA:22608]
  Cofactors: Zn(2+), Co(2+)
  Function: Catalyzes the hydrolysis of N-succinyl-L,L-diaminopimelic acid (SDAP), forming succinate and LL-2,6-diaminopimelate (DAP), an intermediate involved in the bacterial biosynthesis of lysine and meso-diaminopimelic acid, an essential component of bacterial cell walls.
  Evidence for the pathway: by sequence model

Sub-pathway: DL-2,6-diaminopimelate from LL-2,6-diaminopimelate
Step 1 of 1: Diaminopimelate epimerase, gene dapF (PA14_69690), UniProt Q02E84, EC 5.1.1.7
  (2S,6S)-2,6-diaminopimelate = meso-2,6-diaminopimelate [RHEA:15393]
  Location: Cytoplasm
  Evidence for the pathway: by sequence model

Pathway: L-lysine biosynthesis via DAP pathway (amino-acid biosynthesis) in Pseudomonas aeruginosa (strain UCBPP-PA14).
